# melanophilin
KEGG ortholog K22235
Symbol: MLPH

Diseases:
- Griscelli syndrome (H02022)

Functional classification:
- KEGG Orthology (KO) > Brite Hierarchies > Protein families: genetic information processing > Membrane trafficking
- Membrane trafficking > Exocytosis > Small GTPases and associated proteins > Rab associated proteins

Genes in model organisms:
- Homo sapiens (human): MLPH
- Mus musculus (house mouse): Mlph
- Rattus norvegicus (rat): Mlph
- Danio rerio (zebrafish): mlphb, mlpha

Cross-references:
- GO: 0017137

References:
- Nagashima K et al. Melanophilin directly links Rab27a and myosin Va through its distinct coiled-coil regions. FEBS Lett 517:233-8 (2002) PMID:12062444
